iso-bile acids biosynthesis I

4 reactions in ModelSEED biochemistry, ordered through shared intermediates.

1. 3alpha-Hydroxy-5beta-cholanate:NAD+ oxidoreductase (rxn02890): NAD + Lithocholate <=> NADH + H+ + 3-Oxo-5beta-cholanate. EC 1.1.1.52; dG'0 2.2 +/- 0.4 kcal/mol (eQuilibrator)
2. unnamed reaction (rxn41954): NAD + Isolithocholate <=> NADH + H+ + 3-Oxo-5beta-cholanate. EC 1.1.1.391; dG'0 2.2 +/- 0.4 kcal/mol (eQuilibrator)
3. unnamed reaction (rxn42927): NAD + 3beta,12alpha-dihydroxy-5beta-cholan-24-oate <=> NADH + H+ + 12alpha-hydroxy-3-oxo-5beta-cholan-24-oate. dG'0 2.2 +/- 0.4 kcal/mol (eQuilibrator)
4. unnamed reaction (rxn45097): NAD + Deoxycholate <=> NADH + H+ + 12alpha-hydroxy-3-oxo-5beta-cholan-24-oate. dG'0 2.2 +/- 0.4 kcal/mol (eQuilibrator)

Classes: Iso-bile Acid Biosynthesis; Sterol Biosynthesis; Fatty Acid and Lipid Biosynthesis